TCEA2 (transcription elongation factor A (SII), 2)
Signalling relations curated in SPIKE. Organism: Homo sapiens.

- Upstream: ERCC8 activates (+) TCEA2 by physical interaction [Fousteri 2006, PMID 16916636]
- Downstream: TCEA2 inhibits (-) the regulation of Transcription arrest by DNA helix distortion by dephosphorylation, acting on DNA helix distortion. transcription elongation factor TFIIS (SII) enabled RNAPII to bypass 8-oxoG [Kuraoka 2007, PMID 17374514]
- Interacts with: RNA polymerase II (IP) [PMID 17913884]; MRPL38 (Y2H) [PMID 17145710]; SH3GL2 (IP) [PMID 16169070, 16713569]; RPA1 (IP) [PMID 16169070]; DCAF10 (Y2H) [PMID 17145710]; MAGEA11 (IP) [PMID 16189514]; DNAJB9 (IP) [PMID 16169070]; AKT1S1 (IP) [PMID 16169070]; MARK3 (IP) [PMID 16169070]; CAMKV (IP) [PMID 16169070]; TRAF2 (IP) [PMID 16189514, 16713569]; CCSER2 (Y2H) [PMID 16169070, 17145710]; HNRNPK [PMID 17643375]; CENPT (Y2H) [PMID 16169070]; FBF1 (Y2H) [PMID 16169070]; WDR47 (IP) [PMID 16169070]; TAX1BP3 (IP) [PMID 16169070]